adenosine deoxyribonucleotides de novo biosynthesis II (MetaCyc pathway)

6 reactions in ModelSEED biochemistry, ordered through shared intermediates.

1. ATP + 2 H+ + Reduced-flavodoxins <=> H2O + dATP + Oxidized-flavodoxins
  RXN0-745.c, rxn26473
2. ATP + dADP <=> ADP + dATP
  ATP:dADP phosphotransferase, rxn00839; EC 2.7.4.6; dG'0 1.5 +/- 0.5 kcal/mol (eQuilibrator)
3. ADP + Reduced-NrdH-Proteins <=> H2O + dADP + Oxidized-NrdH-Proteins
  RXN0-747.c, rxn26475; EC 1.17.4.-, 1.17.4.1
4. H2O + dADP + Ox-Thioredoxin <=> ADP + Red-Thioredoxin
  ADPREDUCT-RXN.c, rxn19077; EC 1.17.4.1
5. ADP => ATP + dADP
  unnamed reaction, rxn45359
6. H2O + CO2 => ATP + Formate + H+
  unnamed reaction, rxn48541

Classes: Purine Deoxyribonucleotide De Novo Biosynthesis; Purine Nucleotide De Novo Biosynthesis; 2'-Deoxyribonucleotide Biosynthesis; Purine Nucleotide Biosynthesis; Nucleoside and Nucleotide Biosynthesis

Contained in: superpathway of adenosine nucleotides de novo biosynthesis II; superpathway of purine nucleotides de novo biosynthesis II; superpathway of histidine, purine, and pyrimidine biosynthesis

Contains: adenosine deoxyribonucleotides de novo biosynthesis